Pathway figure: Wnt receptor signaling pathway and regulation of Rab GTPase activity involved in miRNA expression
Paper: Circulating miRNAs as biomarkers for severe acute pancreatitis associated with acute lung injury. Xiao-Guang Lu, et al. World J Gastroenterol. 2017 Nov 7;23(41):7440-7449. PMC5685850, F4
Automatic matches of the figure's words to Homo sapiens gene names (unchecked): CTNNB1, SMAD4, SFRP1, MAPK9, PPARD, CTNNBIP1, FRAT2, CREBBP, BTRC, PRKACG, DVL3, VANGL1, RAC2, NFATC2, VANGL2, PRKCA, TBC1D17, TBC1D28, SGSM2, TBC1D16

Caption: Wnt receptor signaling pathway and regulation of Rab GTPase activity involved in miRNA expression. A: Up-regulated miRNAs (has-miR-762, has-miR-1260b, has-miR-22-3p and has-miR-23b-3p) take part in regulation of the Wnt receptor signaling pathway. B: All down-regulated miRNAs (hsa-miR-550a*, hsa-miR-324-5p, hsa-miR-484, hsa-miR-331-3p, hsa-miR-140-3p, hsa-miR-342-3p and hsa-miR-150) were involved in regulating Rab GTPase activity. miRNA: microRNA.
